Relations of Homo sapiens PRR23C in Comparative Toxicogenomics Database, through Pathway Commons

PRR23C is affected by benzo[a]pyrene [PMID 27901495]; bisphenol A [PMID 31601247]; valproic acid [PMID 29154799].